Relations of Homo sapiens ADCY1 in HumanCyc, through Pathway Commons
These relations were computed from reaction records, so a cited paper may support only one of the underlying steps.

ADCY1 catalyses a step that follows the step catalysed by ATP5F1A [PMID 12110673]; ATP5F1B [PMID 12110673]; ATP5F1C [PMID 12110673]; ATP5F1D [PMID 12110673]; ATP5F1E [PMID 12110673]; ATP5MC1 [PMID 12110673]; ATP5MC2 [PMID 12110673]; ATP5MC3 [PMID 12110673]; ATP5ME [PMID 12110673]; ATP5MF [PMID 12110673]; ATP5MG [PMID 12110673]; ATP5PB [PMID 12110673]; ATP5PD [PMID 12110673]; ATP5PF [PMID 12110673]; ATP5PO [PMID 12110673]; ATP6V0A1 [PMID 9572882, 9916796, 10888887, 18157129, 18632794, 19113919]; ATP6V0B [PMID 9572882, 9916796, 10888887, 18157129, 18632794, 19113919]; ATP6V0C [PMID 9572882, 9916796, 10888887, 18157129, 18632794, 19113919]; ATP6V0D1 [PMID 9572882, 9916796, 10888887, 18157129, 18632794, 19113919]; ATP6V0E1 [PMID 9572882, 9916796, 10888887, 18157129, 18632794, 19113919]; ATP6V1A [PMID 9572882, 9916796, 10888887, 18157129, 18632794, 19113919]; ATP6V1B2 [PMID 9572882, 9916796, 10888887, 18157129, 18632794, 19113919]; ATP6V1C1 [PMID 9572882, 9916796, 10888887, 18157129, 18632794, 19113919]; ATP6V1D [PMID 9572882, 9916796, 10888887, 18157129, 18632794, 19113919]; ATP6V1E1 [PMID 9572882, 9916796, 10888887, 18157129, 18632794, 19113919].
ADCY1 catalyses a step that follows the step catalysed by ATP6V1F [PMID 9572882, 9916796, 10888887, 18157129, 18632794, 19113919]; ATP6V1G1 [PMID 9572882, 9916796, 10888887, 18157129, 18632794, 19113919]; ATP6V1H [PMID 9572882, 9916796, 10888887, 18157129, 18632794, 19113919]; ATPAF1 [PMID 12110673]; ATPAF2 [PMID 12110673]; MT-ATP6 [PMID 12110673]; MT-ATP8 [PMID 12110673]; NUDT10 [PMID 12121577]; NUDT11 [PMID 12121577]; NUDT5 [PMID 27257257]; PKLR [PMID 1427768, 1677768, 1896471, 2001286, 2040271, 2114169 and 40 more]; PKM [PMID 1427768, 1677768, 1854723, 1896471, 2001286, 2040271 and 41 more]; VDAC1; VDAC2; VDAC3; VPS9D1 [PMID 12110673].
ADCY1 controls consumption of ATP(4-) [PMID 1427768, 1677768, 2001286, 2114169, 3104109, 6328915 and 32 more].
ADCY1 controls production of 3',5'-cyclic AMP(1-) [PMID 1427768, 1677768, 2001286, 2114169, 3104109, 6328915 and 32 more].